Reaction class: C2y-C8y:O7x+*-*+N2b:C2b+C2x-C8x+C8x; C5a-C8y:O5a+*-*+C8y:C2b+C6a-C8x+C6a; C7x-C8y:O7x+*-*+C8y:C2x+O6a-C8x+O1a
KEGG reaction class RC03050 (atom-type changes at the reaction centre, the different atoms and the matched atoms)

Substrate-product pairs:
5-Nitrosalicylate / 2-Oxo-3-(5-oxofuran-2-ylidene)propanoate

Reactions:
5-Nitrosalicylate + Oxygen <=> 2-Oxo-3-(5-oxofuran-2-ylidene)propanoate + Nitrite (R10109)
